Pathway figure: Inhibition of oxidative stress and apoptosis by camel milk mitigates cyclosporine‐induced nephrotoxicity: Targeting Nrf2/HO‐1 and AKT/eNOS/NO pathways
Paper: Inhibition of oxidative stress and apoptosis by camel milk mitigates cyclosporine‐induced nephrotoxicity: Targeting Nrf2/HO‐1 and AKT/eNOS/NO pathways. Hany H. Arab, et al. Food Sci Nutr. 2021 Jun;9(6):3177-3190. PMC8194908, F9

Caption: A concise summary of the implicated molecular mechanisms that mediated the ameliorative effects of camel milk in cyclosporine‐induced nephrotoxicity in rats. The present study reveals that camel milk attenuates cyclosporine‐induced nephrotoxicity through (a) Suppression of renal oxidative stress, as demonstrated by lowering MDA and the pro‐oxidant NOX‐1. The curtailing of the oxidative stress resulted in the restoration of Nrf2/HO‐1 pathway that was otherwise upregulated as a compensatory mechanism in response to the cyclosporine insult. (b) Augmentation of the antioxidant machinery, as evidenced by increasing the levels of GSH, GPx, and SOD. (c) Activation of the upstream AKT/eNOS/NO pathway, as evidenced by upregulated expression of PI3K, p‐AKT(Ser473)/total AKT, and p‐eNOS (Ser1177)/total eNOS ratios and increased levels of the vasodilator NO. (d) Suppression of the oxidative stress and activation of the AKT/eNOS/NO pathway, at least in part, converged for the dampening of renal cellular apoptosis, as proven with lowered caspase‐3 cleavage/activity and downregulated expression of the pro‐apoptotic Bax, with upregulation of the proliferation signal PCNA. The solid arrow (activation); blunt arrow (inhibition)
